MNXR142492: ubiquinol---cytochrome-c reductase

Reaction: 2 PMF (MNXM01) [side 1] + ubiquinone-8 (MNXM1368798) [side 2] + 2 H(+) (MNXM1) [side 2] + 2 Cytochrome c2 (MNXM731962) [side 2] = 2 PMF (MNXM01) [side 2] + ubiquinol-8 (MNXM191) [side 2] + 2 Cytochrome c3 (MNXM731953) [side 2]
Mass and charge balanced. Transport between compartments.
Compounds:
- PMF (MNXM01; mnx:PMF), H, charge 1, SMILES [H+]
- ubiquinone-8 (MNXM1368798; chebi:61683), C49H74O4, charge 0, SMILES COC1=C(OC)C(=O)C(C/C=C(\C)CC/C=C(\C)CC/C=C(\C)CC/C=C(\C)CC/C=C(\C)CC/C=C(\C)CC/C=C(\C)CCC=C(C)C)=C(C)C1=O
- H(+) (MNXM1; mnx:PROTON), H, charge 1, SMILES [H+]
- Cytochrome c2 (MNXM731962; seedM:cpd00110), C42H42FeN8O8S2*4, charge -2, SMILES [*]NC(=O)[C@H](CSC(C)C1=C(C)C2=N/C1=C\C1=C(C)C(CCC(=O)[O-])=C3/C=C4\N=C(/C=C5/C(C)=C(C(C)SC[C@H](NC([*])=O)C(=O)N[*])/C(=C/2)N5[Fe]N13)C(C)=C4CCC(=O)[O-])NC([*])=O
- ubiquinol-8 (MNXM191; chebi:61682), C49H76O4, charge 0, SMILES COC1=C(O)C(C)=C(C/C=C(\C)CC/C=C(\C)CC/C=C(\C)CC/C=C(\C)CC/C=C(\C)CC/C=C(\C)CC/C=C(\C)CCC=C(C)C)C(O)=C1OC
- Cytochrome c3 (MNXM731953; seedM:cpd00109), C42H42FeN8O8S2*4, charge -1, SMILES [*]NC(=O)[C@H](CSC(C)C1=C(C)C2=N/C1=C\C1=C(C)C(CCC(=O)[O-])=C3/C=C4\N=C(/C=C5/C(C)=C(C(C)SC[C@H](NC([*])=O)C(=O)N[*])/C(=C/2)N5[Fe+]N13)C(C)=C4CCC(=O)[O-])NC([*])=O
EC numbers: 1.10.2.2 (Transferred entry: 7.1.1.8)

The same reaction in each source database:
- ModelSEED rxn12750 (ubiquinol---cytochrome-c reductase; CYO1-KT): 2 Cytochrome c3+ [outside] + Ubiquinol-8 [outside] = 2 H+ [inside] + 2 Cytochrome c2+ [outside] + Ubiquinone-8 [outside]
